Type: synthetic organic

Targets:
1. β1-adrenoceptor [ADRB1] (agonist, partial agonist; pKd 10.4-10.8; human; PMID 8982677, 10079020, 10531390, 15037517, 2823947, 8383268)
2. β1-adrenoceptor [ADRB1] (antagonist, partial agonist; pKd 10.4-11.3; human; It is necessary to use an excess of a β2-AR-selective ligand such as ICI 118551 in combination with this radioligand in order to allow visualisation of β1-AR binding in native tissue.; PMID 8982677, 10079020, 10531390, 15037517)
3. β2-adrenoceptor [ADRB2] (agonist, partial agonist; pKd 10.6-11.4; human; PMID 8982677, 10079020, 10531390, 21883146)
4. β2-adrenoceptor [ADRB2] (antagonist, partial agonist; pKd 10.6-11.4; human; It is necessary to use an excess of a β1-adrenoceptor-selective ligand such as CGP20712A in combination with this radioligand in order to allow visualisation of β2-adrenoceptor binding in native tissues.; PMID 8982677, 10079020, 10531390, 21883146)
5. β3-adrenoceptor [ADRB3] (agonist, partial agonist; pKd 9.0-9.8; human; PMID 8982677, 10079020, 7921620, 9117106, 14744619)
6. β3-adrenoceptor [Adrb3] (agonist, partial agonist; pKd 9.3-9.4; mouse; PMID 14744619)
7. β3-adrenoceptor [ADRB3] (antagonist, partial agonist; pKd 9.0-9.8; human; PMID 8982677, 10079020, 7921620, 9117106, 14744619)

Ligand: [125I]ICYP